MNXR144628: UDP-N-acetylmuramate:L-alanyl-gamma-D-glutamyl-meso-diaminopimelate ligase

Reaction: UDP-N-acetyl-alpha-D-muramate + L-alanine-D-glutamate-meso-2,6-diaminoheptanedioate + ATP = UDP-N-acetyl-alpha-D-muramoyl-L-alanyl-gamma-D-glutamyl-meso-2,6-diaminopimelate + ADP + phosphate
Not balanced or not checked.

The same reaction in each source database:
- ModelSEED rxn09358 (UDP-N-acetylmuramate:L-alanyl-gamma-D-glutamyl-meso-diaminopimelate ligase; UM3PL): ATP + UDP-MurNAc + L-alanine-D-glutamate-meso-2,6-diaminoheptanedioate = ADP + Phosphate + H+ + UDP-N-acetylmuramoyl-L-alanyl-D-gamma-glutamyl-meso-2-6-diaminopimelate
